thymoglobulin
Homo sapiens, Comparative Toxicogenomics Database, MeSH C512542

Thymoglobulin results in increased expression of protein:
- FAS, FASLG (PMID 15919515)

Effects on cell and tissue processes:
- thymoglobulin results in increased apoptotic process, in Lymphocytes, Cells, Cultured (PMID 15919515)
